Pathway figure: Signaling pathways promoting trophoblast invasion and migration
Paper: IFPA Award in Placentology Lecture: Molecular regulation of human trophoblast invasion. M. Knöfler, et al. Placenta. 2012 Feb;33(2):S55-S62. PMC3272142, F4
Candidate Homo sapiens genes, from OCR of the figure and alias matching: GSK3B, CTNNB1, MTOR, RHO

Caption: Signaling pathways promoting trophoblast invasion and migration. Numerous soluble growth factors expressed at the fetal-maternal interface signal through receptor tyrosine kinases (RTK) and G-protein-coupled receptors (GPCR) to provoke activation of MEK/ERK, PI3K/AKT/mTOR and Rho/ROCK signaling. Besides the JAK/STAT pathway downstream of cytokine receptor family 1 (CRF1), Wnt-dependent activation of frizzled (Fzd) receptors as well as Notch activation could be involved in controlling trophoblast motility.
